TNF signaling pathway anomalies through antiapoptotic signaling by TNFR1 helped by upregulation of TRAF1 and inhibition of proapoptotic TNFR1 signaling by BIRC1/3 caspase inactivation
Proteomic Approaches to Biomarker Discovery in Cutaneous T-Cell Lymphoma. Alexandra Ion, et al. Dis Markers. 2016;2016:9602472. PMC5086377, Figure 1

TNF signaling pathway anomalies through antiapoptotic signaling by TNFR1 helped by upregulation of TRAF1 and inhibition of proapoptotic TNFR1 signaling by BIRC1/3 caspase inactivation. Overexpression of CD40L could induce T-cell proliferation through CD40 receptor and TRAF1. IL2R overexpression leads to Jak2 and STAT4 activation which in turn induces oncogene c-MYC, LYN, and HCK expression. Meanwhile LYN and HCK take part in the feedback loop of antiapoptotic TNF signaling by producing endogenous TNF and thus stimulating TNFR1/2 antiapoptotic pathways.

Text mining of the figure suggests these Homo sapiens genes: IL2, CD40, TRADD, FADD, JAK2, TRAF2, HCK, STAT4, LYN, MYC
